Reaction: H+ + H2O2 + beta-NGDH <-> 2 H2O + beta-NGD+ (SABIO-RK)

Enterococcus faecalis: NADH peroxidase (EC 1.11.1.1), npr (P37062). Source: Kinetic mechanism and nucleotide specificity of NADH peroxidase (PMID 3124762).
  H2O2 + beta-NGDH + H+ => beta-NGD+ + H2O; rate law Michaelis-Menten; pH 7.5, 25 °C; Km(beta-NGDH) 0.000123 M, Vmax 0.0002383 mol s^-1 g^-1, concentration(H2O2) 0.001 M